ZPLD1
Organism: Homo sapiens
Identifier: Q8TCW7
Protein name: Zona pellucida-like domain-containing protein 1

Regulation collected from pathway and interaction resources:
FOXA1 (Hepatocyte nuclear factor 3-alpha) regulates transcription of ZPLD1 [PAZAR, ReMap, DoRothEA confidence B; PMID 21572391]
FOXP3 (Forkhead box protein P3) regulates transcription of ZPLD1 [HTRIdb; PMID 20554955]

Intercellular roles and location: cell surface, ecm, extracellular, intracellular, plasma membrane transmembrane, secreted, transmembrane, transmembrane predicted